# (RS)-norcoclaurine 6-O-methyltransferase
KEGG ortholog K13383
EC: 2.1.1.128

Reactions catalysed
* S-Adenosyl-L-methionine + (S)-Norcoclaurine <=> S-Adenosyl-L-homocysteine + (S)-Coclaurine (R05123)
* S-Adenosyl-L-methionine + (S)-Norlaudanosoline <=> S-Adenosyl-L-homocysteine + (S)-6-O-Methylnorlaudanosoline (R05214)

Pathways
* Isoquinoline alkaloid biosynthesis (map00950)
* Metabolic pathways (map01100)
* Biosynthesis of secondary metabolites (map01110)

Modules
* Reticuline biosynthesis, dopamine + 4HPAA => (S)-reticuline (M00943)

Functional classification
* Enzymes > 2. Transferases > 2.1  Transferring one-carbon groups > 2.1.1  Methyltransferases > 2.1.1.128  (RS)-norcoclaurine 6-O-methyltransferase

Cross-references
* GO: 0030786

References
* Morishige T et al. Molecular characterization of the S-adenosyl-L-methionine:3'-hydroxy-N-methylcoclaurine 4'-O-methyltransferase involved in isoquinoline alkaloid biosynthesis in Coptis japonica. J Biol Chem 275:23398-405 (2000) doi:10.1074/jbc.M002439200
* Samanani N et al. The role of phloem sieve elements and laticifers in the biosynthesis and accumulation of alkaloids in opium poppy. Plant J 47:547-63 (2006) doi:10.1111/j.1365-313X.2006.02801.x
